1-naphthol
Oncorhynchus mykiss, Comparative Toxicogenomics Database, MeSH C029350

Effects on cell and tissue processes:
- [malachite green results in decreased xenobiotic glucuronidation] which results in decreased glucuronidation of 1-naphthol, in Microsomes, Liver (PMID 28802653)
